resmetirom
Type: synthetic organic, approved drug

Targets:
1. Thyroid hormone receptor-α [THRA] (agonist; pEC50 5.4; human; PMID 24712661)
2. Thyroid hormone receptor-β [THRB] (agonist, selective; pEC50 6.7; human; PMID 24712661)